Reaction catalysed:
- D-ribulose 5-phosphate + L-tryptophan = (2S)-3-(1H-indol-3-yl)-2-isocyanopropanoate + hydroxyacetone + formaldehyde + phosphate + H2O + H(+)
Rhea reactions: D-ribulose 5-phosphate + L-tryptophan = (2S)-3-(1H-indol-3-yl)-2-isocyanopropanoate + hydroxyacetone + formaldehyde + phosphate + H2O + H(+) (RHEA:56696)

Swiss-Prot proteins (2 in 1 organisms):
- Fischerella ambigua (strain UTEX 1903): ambI1 (V5TF65), ambI2 (V5TES5)

This is EC 4.1.99.25, L-tryptophan isonitrile synthase.
Class: Lyases (EC 4.-.-.-) > Carbon-carbon lyases (EC 4.1.-.-) > Other carbon-carbon lyases (EC 4.1.99.-)
Comments:
- The enzymes from cyanobacteria that belong to the Stigonematales order participate in the biosynthesis of hapalindole-type alkaloids.
- According to the proposed mechanism, the enzyme forms an imine intermediate composed of linked L-tryptophan and D-ribulose 5-phosphate, followed by loss of the phosphate group and formation of a beta-keto imine and keto-enol tautomerization.
- This is followed by a C-C bond cleavage, the release of acetol, and a retro aldol type reaction that releases formaldehyde and forms the final product. cf. EC 4.1.99.24.
